# FBXO10
Organism: Homo sapiens
Identifier: Q9UK96
Protein name: F-box only protein 10

Regulation collected from pathway and interaction resources:
MYC (Myc proto-oncogene protein) inhibits FBXO10 [SPIKE; PMID 17093053]
AR (Androgen receptor) regulates transcription of FBXO10 [HTRIdb; PMID 20610535]

Intercellular roles and location: intracellular, receptor